Ubiquitin carboxyl-terminal hydrolase 17 (gene USP17A, UniProt Q0WX57, HMDBP10670); also called Deubiquitinating enzyme 17, Ubiquitin thiolesterase 17, Ubiquitin-specific-processing protease 17

Organism: Homo sapiens
Type: enzyme
EC: 3.4.19.12
Location: Nucleus; nucleolus
General function: Involved in ubiquitin thiolesterase activity
Specific function: Functions in cell apoptosis. Cleaves ubiquitin fusion protein substrates. May also bind hyaluronan and RNA
Domains: UCH (PF00443), HABP4_PAI-RBP1 (PF04774)

Associated metabolites:
Hyaluronic acid

Gene Ontology:
Function: ubiquitin thiolesterase activity; thiolester hydrolase activity; hydrolase activity, acting on ester bonds; catalytic activity; hydrolase activity
Process: cellular macromolecule catabolic process; macromolecule catabolic process; catabolic process; modification-dependent macromolecule catabolic process; modification-dependent protein catabolic process; ubiquitin-dependent protein catabolic process; metabolic process

References:
PMID 15815621, PMID 10936051, PMID 17109758, PMID 11941478, PMID 15780755